brombuterol
Homo sapiens, Comparative Toxicogenomics Database, MeSH C107573

Brombuterol results in increased activity of protein:
- ADRB2 (PMID 34601065)

Effects on cell and tissue processes:
- [brombuterol results in increased activity of ADRB2 protein] which results in increased positive regulation of CREB transcription factor activity, in HEK293 Cells (PMID 34601065)
